Organism: Homo sapiens

Receptors in cell-cell communication lists:
1. VCAM1 (Vascular cell adhesion protein 1): listed by Baccin 2019 (via LIANA), CellChatDB (via LIANA), CellChatDB v2, OmniPath ligrecextra; VCAM signalling; cell-cell contact; KEGG: hsa04514

Ligand: ITGA4+ITGB7